Type: protein
Organism: Homo sapiens

Targets:
1. [this protein] is a component of BRCA1-A complex (complex). PMID 20656690
2. [this protein] is a component of BRCC ubiquitin ligase complex (complex). PMID 14636569
3. [this protein] down-regulates H2AC11 by deubiquitination. PMID 20656690
4. [this protein] down-regulates Histone H2A (protein family) by deubiquitination. PMID 20656690

Regulator: BRCC3
Identifier: P46736
Protein name: Lys-63-specific deubiquitinase BRCC36